Cetirizine H1-Antihistamine Action (SMP0059058, PW059995)

Organism: Homo sapiens
Category: Metabolite Pathway / Drug Action

Summary:
Cetirizine is a second-generation piperazine H1-antihistamine. H1-antihistamines interfere with the agonist action of histamine at the H1 receptor and are administered to attenuate inflammatory process in order to treat conditions such as allergic rhinitis, allergic conjunctivitis, and urticaria. Reducing the activity of the NF-κB immune response transcription factor through the phospholipase C and the phosphatidylinositol (PIP2) signalling pathways also decreases antigen presentation and the expression of pro-inflammatory cytokines, cell adhesion molecules, and chemotactic factors. Furthermore, lowering calcium ion concentration leads to increased mast cell stability which reduces further histamine release. First-generation antihistamines readily cross the blood-brain barrier and cause sedation and other adverse central nervous system (CNS) effects (e.g. nervousness and insomnia). Second-generation antihistamines are more selective for H1-receptors of the peripheral nervous system (PNS) and do not cross the blood-brain barrier. Consequently, these newer drugs elicit fewer adverse drug reactions.

Reactions and transport:
1. Transport: Calcium [Endoplasmic Reticulum] => Calcium [Cytoplasm]; transporter: Inositol 1,4,5-trisphosphate receptor type 1 (ITPR1)
2. Histamine H1 receptor (Homo sapiens)_Gαq (Homo sapiens)_Guanosine diphosphate_Gβγ (Homo sapiens) (HRH1, GNAQ, GNB1, GNG2) => Histamine_Histamine H1 receptor (Homo sapiens) (HRH1) + Guanosine triphosphate_Gαq (Homo sapiens) (GNAQ) + Gβγ (GNB1, GNG2); in Cell Membrane
3. Water + phosphatidylinositol 4,5-bisphosphate => 1,2-diacyl-sn-glycerol + Inositol 1,4,5-trisphosphate; enzyme: 1-phosphatidylinositol 4,5-bisphosphate phosphodiesterase beta-1 (PLCB1); in Cell Membrane

Regulation:
[Guanosine triphosphate:Gαq] activates (+) Phospholipase C, beta 1
Histamine activates (+) [Histamine H1 receptor:Gαq:Guanosine diphosphate:Gβγ]
1,2-Diacyl-sn-glycerol activates (+) protein kinase C beta
Inositol 1,4,5-trisphosphate activates (+) Inositol 1,4,5-trisphosphate receptor type 1 (ITPR1)
protein kinase C beta activates (+) Nuclear factor NF-kappa-B p105 subunit (NFKB1)
Calcium activates (+) protein kinase C beta
Cetirizine inhibits (-) [Histamine:Histamine H1 receptor]

Linked pathways:
Mast Cells Release Histamine via Histamine

Proteins:
Gβ (GNB1, P62873); Protein kinase C beta type (PRKCB, P05771); Inositol 1,4,5-trisphosphate receptor type 1 (ITPR1, Q14643); Guanine nucleotide-binding protein G(q) subunit alpha (GNAQ, P50148); 1-phosphatidylinositol 4,5-bisphosphate phosphodiesterase beta-1 (PLCB1, Q9NQ66); Gγ (GNG2, P59768); Nuclear factor NF-kappa-B p105 subunit (NFKB1, P19838); Histamine H1 receptor (HRH1, P35367)

Metabolites:
1,2-diacyl-sn-glycerol; Calcium; Cetirizine; Guanosine diphosphate; Guanosine triphosphate; Histamine; Inositol 1,4,5-trisphosphate; Water; phosphatidylinositol 4,5-bisphosphate

References:
PMID 22035879, PMID 7913608, PMID 2174351, PMID 11118617, PMID 10760467, PMID 9628581, PMID 27108799, PMID 3095147, PMID 16710414, PMID 10833460, PMID 17974005